Regulated operon: ywfL
Organism: Bacillus subtilis 168
Source: DBTBS 4.1

Genes
Genes Synonyms Direction Genome position Function COG ID
ywfL ipa-90d - 3863415..3864260 COG0095H

Operon evidence: Genome analysis
Reference: Presecan E, et al. (1997)

Promoters

No Data

Terminator

Terminator sequence Absolute position Position from stop codon Free energy [kcal/mol] Downstream of
TCTTCGCATGCCGGCTGTATATGCCGGCATGCATTTTTTATCTCAAGC
     >>>>>>>>>>       <<<<<<<<<<
3863379..3863405
10..36
-24.5
ywfL
